Caption: Pathophysiological effects of the polyol pathway activated by persistent hyperglycemia. Activation of the polyol pathway can (1) decrease the NADPH/NADP + ratio and nitric oxide production; (2) induce sorbitol accumulation and osmotic stress; (3) increase fructose content, leading to increased protein glycation and development of non‐alcoholic fatty liver disease (NFALD); (4) increase NADH/NAD + ratio leading to ROS production and oxidative stress. The consequences of these events are diabetic complications including retinopathy, nephropathy, and neuropathy
Paper: Redox imbalance stress in diabetes mellitus: Role of the polyol pathway. Liang‐jun Yan. Animal Model Exp Med. 2018 Mar;1(1):7-13. PMC5975374, F2
Pathway figure: Pathophysiological effects of the polyol pathway activated by persistent hyperglycemia
